SUP45 (SGD:S000000347)
Organism: Saccharomyces cerevisiae S288C
Type: Gene Ontology causal activity model

Annotated activities:
- SUP45 acts in translational termination [mutant phenotype: PMID 9182990]
- SUP45 acts in DNA-templated transcription termination (part of sno(s)RNA transcription) [mutant phenotype: PMID 23109428]
- SUP45 has translation release factor activity [direct assay: PMID 20947765]
- SUP45 has translation release factor activity, codon specific [mutant phenotype: PMID 9182990]
Other statements:
- SUP45 (located in cytoplasmic stress granule) [direct assay: PMID 23451152]
- SUP45 (part of translation release factor complex) [direct assay: PMID 7556078]